Reaction: NADH (MNXM10) + 2 H(+) (MNXM1) + vanillate (MNXM982) = vanillin (MNXM754) + NAD(+) (MNXM8) + H2O (WATER)
Mass and charge balanced.
Compounds:
- NADH (MNXM10; chebi:57945), C21H27N7O14P2, charge -2, SMILES NC(=O)C1=CN([C@@H]2O[C@H](COP(=O)([O-])OP(=O)([O-])OC[C@H]3O[C@@H](N4C=NC5=C4N=CN=C5N)[C@H](O)[C@@H]3O)[C@@H](O)[C@H]2O)C=CC1
- H(+) (MNXM1; mnx:PROTON), H, charge 1, SMILES [H+]
- vanillate (MNXM982; chebi:16632), C8H7O4, charge -1, SMILES COC1=C(O)C=CC(C(=O)[O-])=C1
- vanillin (MNXM754; chebi:18346), C8H8O3, charge 0, SMILES COC1=CC(C=O)=CC=C1O
- NAD(+) (MNXM8; chebi:57540), C21H26N7O14P2, charge -1, SMILES NC(=O)C1=CC=C[N+]([C@@H]2O[C@H](COP(=O)([O-])OP(=O)([O-])OC[C@H]3O[C@@H](N4C=NC5=C4N=CN=C5N)[C@H](O)[C@@H]3O)[C@@H](O)[C@H]2O)=C1
- H2O (WATER; mnx:WATER), H2O, charge 0, SMILES [H]O[H]

The same reaction in each source database:
- BiGG: 2 H+ + Nicotinamide adenine dinucleotide - reduced + Vanillate = H2O H2O + Nicotinamide adenine dinucleotide + Vanillin
- KEGG: 4-Hydroxy-3-methoxy-benzaldehyde + NAD+ + H2O <=> Vanillate + NADH + H+
- MetaCyc: vanillin + H2O + NAD+ => vanillate + NADH + 2 H+
- Rhea: vanillin + NAD(+) + H2O = vanillate + NADH + 2 H(+)
- ModelSEED: H2O + NAD + Vanillin = NADH + 2 H+ + Vanillate

Names: VanillinNAD oxidoreductase; vanillin:NAD oxidoreductase; R05699; vanillin dehydrogenase; vanillin:NAD+ oxidoreductase
EC numbers: 1.2.1.67 (vanillin dehydrogenase)
Source identifiers: BiGG VNDH, KEGG R05699, MetaCyc 1.2.1.67-RXN, Rhea 13309, ModelSEED rxn03969
MetaNetX MNXR105208
